RHEA:32767: tRNA:m(4)X modification enzyme

Enzyme classification: EC 2.1.1.225, tRNA:m(4)X modification enzyme
Equation: cytidine(4) in tRNA(Pro) + S-adenosyl-L-methionine = 2'-O-methylcytidine(4) in tRNA(Pro) + S-adenosyl-L-homocysteine + H(+)
Participants:
- cytidine(4) in tRNA(Pro): GENERIC:10397; reactive part CMP residue (CHEBI:82748, position 4)
- S-adenosyl-L-methionine [S-adenosyl-L-methionine zwitterion]: CHEBI:59789; formula C15H23N6O5S, charge 1; SMILES C[S+](CC[C@H]([NH3+])C(=O)[O-])C[C@H]1O[C@@H](n2cnc3c(N)ncnc32)[C@H](O)[C@@H]1O
- 2'-O-methylcytidine(4) in tRNA(Pro): GENERIC:10398; reactive part 2'-O-methylcytidine 5'-phosphate residue (CHEBI:74495, position 4)
- S-adenosyl-L-homocysteine [S-adenosyl-L-homocysteine zwitterion]: CHEBI:57856; formula C14H20N6O5S, charge 0; SMILES Nc1ncnc2c1ncn2[C@@H]1O[C@H](CSCC[C@H]([NH3+])C(=O)[O-])[C@@H](O)[C@H]1O
- H(+) [hydron]: CHEBI:15378; formula H, charge 1; SMILES [H+]
Reaction SMILES (left to right): *O[C@H]1[C@@H](O)[C@H](N2C=CC(N)=NC2=O)O[C@@H]1COP(*)(=O)[O-].C[S+](CC[C@H]([NH3+])C(=O)[O-])C[C@H]1O[C@@H](N2C=NC3=C2N=CN=C3N)[C@H](O)[C@@H]1O>>*O[C@H]1[C@@H](OC)[C@H](N2C=CC(N)=NC2=O)O[C@@H]1COP(*)(=O)[O-].NC1=NC=NC2=C1N=CN2[C@@H]1O[C@H](CSCC[C@H]([NH3+])C(=O)[O-])[C@@H](O)[C@H]1O.[H+]
Status: approved, chemically balanced.
Gene Ontology function: GO:0140386 tRNA (cytidine(4)/adenine(4)-2'-O-ribose)-methyltransferase activity
Cross-references: MetaCyc RXN-12477
Specific form of: a ribonucleotide in RNA + S-adenosyl-L-methionine = a 2'-O-methylribonucleotide in RNA + S-adenosyl-L-homocysteine + H(+) (RHEA:58956)

Enzymes curated in Swiss-Prot (12 proteins, 12 organisms):
- Saccharomyces cerevisiae (strain ATCC 204508 / S288c) (Baker's yeast): TRM13, tRNA:m(4)X modification enzyme TRM13 (Q12383; experimental; PMID:17242307)
- Debaryomyces hansenii (strain ATCC 36239 / CBS 767 / BCRC 21394 / JCM 1990 / NBRC 0083 / IGC 2968) (Yeast) (Torulaspora hansenii): TRM13, tRNA:m(4)X modification enzyme TRM13 (Q6BP10; by similarity)
- Dictyostelium discoideum (Social amoeba): trm13, tRNA:m(4)X modification enzyme TRM13 homolog (Q54BD5; by similarity)
- Eremothecium gossypii (strain ATCC 10895 / CBS 109.51 / FGSC 9923 / NRRL Y-1056) (Yeast) (Ashbya gossypii): TRM13, tRNA:m(4)X modification enzyme TRM13 (Q75AT3; by similarity)
- Homo sapiens (Human): TRMT13, tRNA:m(4)X modification enzyme TRM13 homolog (Q9NUP7; by similarity)
- Kluyveromyces lactis (strain ATCC 8585 / CBS 2359 / DSM 70799 / NBRC 1267 / NRRL Y-1140 / WM37) (Yeast) (Candida sphaerica): TRM13, tRNA:m(4)X modification enzyme TRM13 (Q6CP50; by similarity)
- Mus musculus (Mouse): Trmt13, tRNA:m(4)X modification enzyme TRM13 homolog (Q8BYH3; by similarity)
- Oryza sativa subsp. japonica (Rice): TRM13, tRNA:m(4)X modification enzyme TRM13 (Q10B19; curator inference; PMID:28369540)
- Scheffersomyces stipitis (strain ATCC 58785 / CBS 6054 / NBRC 10063 / NRRL Y-11545) (Yeast) (Pichia stipitis): TRM13, tRNA:m(4)X modification enzyme TRM13 (A3LXS6; by similarity)
- Schizosaccharomyces pombe (strain 972 / ATCC 24843) (Fission yeast): trm13, tRNA:m(4)X modification enzyme TRM13 (Q9UTH1; by similarity)
- Vanderwaltozyma polyspora (strain ATCC 22028 / DSM 70294 / BCRC 21397 / CBS 2163 / NBRC 10782 / NRRL Y-8283 / UCD 57-17) (Kluyveromyces polysporus): TRM13, tRNA:m(4)X modification enzyme TRM13 (A7TSF4; by similarity)
- Yarrowia lipolytica (strain CLIB 122 / E 150) (Yeast) (Candida lipolytica): TRM13, tRNA:m(4)X modification enzyme TRM13 (Q6C4F8; by similarity)

Literature: PMID:17242307
